microRNA 100
KEGG ortholog K17041
Symbol: MIR100

[Pathways]
  MicroRNAs in cancer (map05206)

[Functional classification]
  KEGG Orthology (KO) > Brite Hierarchies > RNA family > Non-coding RNAs
  Non-coding RNAs > Small non-coding RNA > Micro RNA

[Genes in model organisms]
  Homo sapiens (human): MIR100
  Mus musculus (house mouse): Mir100
  Drosophila melanogaster (fruit fly): mir-100
  Rattus norvegicus (rat): Mir100
  Danio rerio (zebrafish): mir100-1, mir100-2

[References]
  Leite KR et al. MicroRNA 100: a context dependent miRNA in prostate cancer. Clinics (Sao Paulo) 68:797-802 (2013) PMID:23778488
